MNXR134140: sugar-phosphatase

Reaction: Unknown + phosphate = beta-D-fructose 1,6-bisphosphate + H2O
Not balanced or not checked.
Compounds:
- Unknown (MNXM1104963; sabiorkM:7)
- phosphate (MNXM9; chebi:43474), HO4P, charge -2, SMILES [H]OP(=O)([O-])[O-]
- beta-D-fructose 1,6-bisphosphate (MNXM1364229; chebi:32966), C6H10O12P2, charge -4, SMILES O=P([O-])([O-])OC[C@H]1O[C@](O)(COP(=O)([O-])[O-])[C@@H](O)[C@@H]1O
- H2O (WATER; mnx:WATER), H2O, charge 0, SMILES [H]O[H]
EC numbers: 3.1.3.23 (sugar-phosphatase)

The same reaction in each source database:
- SABIO-RK 9954: H2O + Fructose 1,6-bisphosphate = Unknown + Phosphate
